Relations of Homo sapiens GAPLINC in Comparative Toxicogenomics Database, through Pathway Commons

GAPLINC is affected by 3,3',5,5'-tetrabromobisphenol A [PMID 33476716]; aristolochic acid A [PMID 33212167]; melittin [PMID 34375656]; propofol [PMID 35238236].